A compound

Properties:
- Formula: C49H51N13O8S6
- Exact mass: 1141.2308
- Mol weight: 1142.4015

This compound is Thiocillin.
KEGG compound C12052

Cross-references:
- PubChem: 14207
- ChEBI: 29692
- NIKKAJI: J2.780.166H
